# Phospholipid phosphatases
Organism: Homo sapiens
Source: HGNC, mainclass

Members (7):
1. PLPP1, PLPP2, PLPP3, PLPP4, PLPP5, PLPP6, PLPP7